Organism: Mus musculus

Ligands in cell-cell communication lists:
Rims1 (Regulating synaptic membrane exocytosis protein 1): listed by Cain 2020, LIANA mouse consensus, Skelly 2018
F6VBV0: listed by OmniPath ligrecextra; PMID 32196115

Receptor: Slc17a7
Protein name: Vesicular glutamate transporter 1